Relations of Homo sapiens PRPS2 in HumanCyc, through Pathway Commons
The pairs below are inferred automatically from reactions and complexes. Any citations are for those, not for the pair itself.

PRPS2 catalyses a step that follows the step catalysed by NUDT5 [PMID 4328836, 8253776, 10567213, 10722730, 12717453, 17052728 and 4 more]; PGM2 [PMID 4328836, 8253776, 17804405]; RPIA [PMID 4328836, 8253776, 14988808].
PRPS2 catalyses a step that precedes the step catalysed by AK1 [PMID 8253776]; AK2 [PMID 4328836, 5484814, 6182143, 8253776]; AK3 [PMID 8253776]; AK4 [PMID 8253776]; AK5 [PMID 8253776, 9434148, 10215863]; AK7 [PMID 8253776]; AK8 [PMID 8253776]; AMPD1 [PMID 1400401, 1429593, 2345176, 4328836, 8253776, 9857047]; AMPD2 [PMID 1400401, 1429593, 2345176, 4328836, 7646062, 8253776 and 2 more]; AMPD3 [PMID 1400401, 1429593, 2345176, 4328836, 8253776, 9857047]; APRT [PMID 457664, 865583, 1746557, 3343350, 4328836, 7056730 and 6 more]; HPRT1 [PMID 1282899, 2738157, 3008106, 4328836, 5767308, 6093778 and 6 more]; NAMPT [PMID 4328836, 8253776, 8289818, 16783377]; NAPRT [PMID 4328836, 4349867, 8253776, 13563527, 17604275]; NT5C1A [PMID 8253776, 8967393, 11133996]; NT5C1B [PMID 4328836, 8253776, 11690631, 12750059]; NT5C2 [PMID 8253776, 11133996]; NT5C3A [PMID 8253776]; NT5E [PMID 8253776]; PPAT [PMID 762062, 4328836, 4348202, 4726295, 8106516, 8253776 and 3 more]; QPRT [PMID 4328836, 8253776, 9473669, 17868694]; UMPS [PMID 4328836, 6893554, 8253776, 8631878, 9042911, 18184586].